HR (Homologous Recombination)
Signalling relations curated in SPIKE. Organism: Homo sapiens.

- Upstream: S phase activates (+) HR [Karlsson 2007, PMID 17963495]
- Upstream: G1 phase inhibits (-) HR [Karlsson 2007, PMID 17963495]
- Upstream: FEN1 activates (+) HR. Fen-1 eliminates heterologous sequences at DNA damage site and facilitates DNA repair by HR. [Kikuchi 2005, PMID 16055708]
- Upstream: DSB activates (+) HR [Karlsson 2007, PMID 17963495]
- Upstream: ATRX activates (+) HR [Restle 2005, PMID 15806145]
- Interacts with: S phase [PMID 17887919]; Recombinase [PMID 18455751]; MSH4-MSH5 [PMID 17977839]; DSB [PMID 18275380]